ICMT, isoprenylcysteine carboxyl methyltransferase (Homo sapiens)

Lipid-related gene in the LIPID MAPS Proteome Database (LMP004693). Gene ID 23463. UniProt O60725.

Synonyms: HSTE14; MST098; MSTP098; PCCMT; PCMT; PPMT
Alternate names: protein-S-isoprenylcysteine O-methyltransferase; prenylcysteine carboxyl methyltransferase; prenylated protein carboxyl methyltransferase; protein-S isoprenylcysteine O-methyltransferase
Map Location: 1p36.21
EC Number: 2.1.1.100
Summary: This gene encodes the third of three enzymes that posttranslationally modify isoprenylated C-terminal cysteine residues in certain proteins and target those proteins to the cell membrane. This enzyme localizes to the endoplasmic reticulum. Alternative splicing may result in other transcript variants, but the biological validity of those transcripts has not been determined. [provided by RefSeq, Jul 2008]
Catalytic Activity: S-adenosyl-L-methionine + protein C-terminal S-farnesyl-L-cysteine = S-adenosyl-L-homocysteine + protein C- terminal S-farnesyl-L-cysteine methyl ester. {ECO
Cofactor: Name=Zn(2+); Xref=ChEBI
Function: Catalyzes the post-translational methylation of isoprenylated C-terminal cysteine residues.
Similarity: Belongs to the class VI-like SAM-binding methyltransferase superfamily. Isoprenylcysteine carboxyl methyltransferase family.
Subcellular Location: Endoplasmic reticulum membrane ; Multi-pass membrane protein .
Tissue Specificity: Ubiquitously expressed. Expressed at higher levels in the cerebellum and putamen than in other brain regions. Abundant expression seen in the Purkinje cells and pontine neurons.
KEGG pathways: Terpenoid backbone biosynthesis
GO function: cAMP response element binding protein binding (IEA); protein C-terminal carboxyl O-methyltransferase activity (TAS); protein C-terminal S-isoprenylcysteine carboxyl O-methyltransferase activity (IEA)
GO process: cellular protein modification process (TAS); C-terminal protein methylation (TAS); in utero embryonic development (IEA); liver development (IEA); multicellular organism growth (IEA); positive regulation of cell proliferation (IEA); protein targeting to membrane (TAS); regulation of Ras protein signal transduction (IEA)
GO component: endoplasmic reticulum (IDA); integral component of membrane (IEA); membrane (TAS)
Domains: Isoprenylcysteine carboxyl methyltransferase; Protein-S-isoprenylcysteine O-methyltransferase